DPM3, dolichyl-phosphate mannosyltransferase polypeptide 3 (Macaca mulatta)
============================================================

Lipid-related gene in the LIPID MAPS Proteome Database (LMP014033). Gene ID 717446. UniProt F6R3K4.

Alternate names: dolichyl-phosphate mannosyltransferase polypeptide 3;
Map Location: chromosome:1
KEGG pathways: Metabolic pathways; N-Glycan biosynthesis
GO function: dolichyl-phosphate beta-D-mannosyltransferase activity (IEA)
GO process: GPI anchor biosynthetic process (IEA); regulation of protein stability (IEA)
GO component: dolichol-phosphate-mannose synthase complex (IEA); integral component of endoplasmic reticulum membrane (IEA)
Domains: Dolichol-phosphate mannosyltransferase subunit 3